A drug group

## Class
* Antineoplastic
* DG01918  Tyrosine kinase inhibitor
* DG02022  BTK inhibitor

The drug group described above: Tirabrutinib
KEGG drug group DG03266

## Members
* D12594  Tirabrutinib (USAN/INN)
* D11070  Tirabrutinib hydrochloride (JAN/USAN)  <JP>

## Comment
* ATC code: L01EL06
